Reaction: 5a,11a-dehydrooxytetracycline + reduced coenzyme F420-(gamma-L-Glu)(n) = oxidized coenzyme F420-(gamma-L-Glu)(n) + oxytetracycline
Not balanced or not checked.

The same reaction in each source database:
- Rhea: oxytetracycline + oxidized coenzyme F420-(gamma-L-Glu)(n) + H(+) = 5a,11a-dehydrooxytetracycline + reduced coenzyme F420-(gamma-L-Glu)(n)

Names: 5a,11a-dehydrotetracycline reductase
EC numbers: 1.3.98.4 (5a,11a-dehydrotetracycline reductase)
Source identifiers: Rhea 50392
MetaNetX MNXR169494
